SLC4A4 (Homo sapiens): relations recorded in Comparative Toxicogenomics Database
Pathway Commons computed the links between genes from records about chemicals. Many just mean that two genes share a chemical or a treatment in the cited papers.

SLC4A4 has its expression controlled by PPARA [PMID 19710929].
SLC4A4 is affected by 17beta-hydroxy-5alpha-androstan-3-one [PMID 29581250]; Arsenic [PMID 25304211, 25325195]; CGP 52608 [PMID 28238834]; FR900359 [PMID 37730182]; N(alpha)-methyl-L-tryptophan [PMID 31054353]; N-Nitrosopyrrolidine [PMID 32234424]; O-methyleugenol [PMID 32234424]; Selenium [PMID 19244175]; Vitamin E [PMID 19244175]; aflatoxin B1 [PMID 19770486, 22100608, 27153756, 30157460]; aflatoxin M1 [PMID 30928695]; all-trans-retinoic acid [PMID 21934132]; aristolochic acid A [PMID 33212167]; benzo[a]pyrene [PMID 19770486, 27901495, 32234424]; bicalutamide [PMID 15638997]; bisphenol A [PMID 31601247]; butanal [PMID 26079696]; cyclosporin A [PMID 19770486, 20106945, 24907557]; doxorubicin [PMID 29803840]; fulvestrant [PMID 31601247]; geneticin [PMID 18614622]; nickel sulfate [PMID 22714537]; paracetamol [PMID 21420995, 29067470]; pirinixic acid [PMID 19710929]; silicon dioxide [PMID 25895662].
SLC4A4 is affected by sodium arsenite [PMID 28589171]; temozolomide [PMID 31758290]; trichostatin A [PMID 24935251, 26705709]; triclosan [PMID 30510588]; valproic acid [PMID 24535564, 24935251]; zoledronic acid [PMID 24714768].
SLC4A4 is in a complex with RORA.